PI4P transfer from PM to ER by OSBPL6
Organism: Homo sapiens
Type: Gene Ontology causal activity model

Activities:
1. phosphatidylserine-phosphatidylinositol-4-phosphate exchange activity, enabled by OSBPL6 [GO_REF:0000024]
   1-phosphatidyl-1D-myo-inositol 4-phosphate(3-) (located in cytoplasmic side of plasma membrane) + phosphatidyl-L-serine (located in cytoplasmic side of endoplasmic reticulum membrane) => 1-phosphatidyl-1D-myo-inositol 4-phosphate(3-) (located in cytoplasmic side of endoplasmic reticulum membrane) + phosphatidyl-L-serine (located in cytoplasmic side of plasma membrane) [PMID 30028970, PMID 35518199]
   occurs in: endoplasmic reticulum-plasma membrane contact site (part of brain) [GO_REF:0000024]
   part of: intermembrane phospholipid transfer (part of regulation of cholesterol transport) [GO_REF:0000024]

Gene products: OSBPL6